Influenza A Virus Replication Cycle (SBML model, repository sybila/biodivine-boolean-models) (part 2 of 4)

Publication: PMID 23081726

The replication and life cycle of the influenza virus is governed by an intricate network of intracellular regulatory events during infection, including interactions with an even more complex system of biochemical interactions of the host cell. Computational modeling and systems biology have been successfully employed to further the understanding of various biological systems, however, computational studies of the complexity of intracellular interactions during influenza infection is lacking. In this work, we present the first large-scale dynamical model of the infection and replication cycle of influenza, as well as some of its interactions with the host's signaling machinery. Specifically, we focus on and visualize the dynamics of the internalization and endocytosis of the virus, replication and translation of its genomic components, as well as the assembly of progeny virions. Simulations and analyses of the models dynamics qualitatively reproduced numerous biological phenomena discovered in the laboratory. Finally, comparisons of the dynamics of existing and proposed drugs, our results suggest that a drug targeting PB1:PA would be more efficient than existing Amantadin/Rimantaine or Zanamivir/Oseltamivir.

- vRNA_NA_M1 [cytosol]: symbol S_60; initial 0; levels 0-1. M1 appears to play a role in the binding of progeny vRNA with NP in the nucleus to form nucleocapsids. Both M1 and
- PA_cyto [cytosol]: symbol S_61; initial 0; levels 0-1. mRNA is translated in the cytoplasm by host ribosomes.
- mRNA_NS2_nuc [cytosol]: symbol S_62; initial 0; levels 0-1. Influenza virus genome segment 8 is transcribed into two separate mRNAs that code for two polypeptides, NS1 and NS2 [1],[2]. Once within the nucleus, the RNA dependent polymerase begins both transcription and replication trough mRNA and cRNA formation, respectively. For further information see [3]. Viral mRNA is capped and polyadenylated (contains methylated 5’ guanosine residue and polyadenylic acid at 3’ end, respectively).
- PI3K [cytosol]: symbol S_63; initial 0; levels 0-1. phosphoinositide-3-kinase catalytic, alpha polypeptide (PIK3CA) UniProt Accession ID: P42336 catalytic, beta polypeptide (PIK3CB) UniProt Accessio
- mRNA_NA_cyto [cytosol]: symbol S_64; initial 0; levels 0-1. HA mRNA localized in cytoplasm. Export of viral mRNA is thought to be mediated by hnRNP proteins that function as nuclear export signals NES. hnRNP NESs can be overridden by nuclear retention signals NRSs. Nuclear export of cellular mRNA but not viral mRNA is selectively inhibited thought the NS1 protein; not much is known about the mechanism of nuclear export of viral mRNA and hence not emphasized in the model [1].
- cRNA_NA [cytosol]: symbol S_66; initial 0; levels 0-1. Once within the nucleus, the RNA dependent polymerase (temp_vRNP) begins both transcription and replication trough mRNA and cRNA formation, respectively. cRNA is quickly degraded by host proteases unless stabilized by the polymerase subunit and NP [1].
- cRNA_PB2 [cytosol]: symbol S_67; initial 0; levels 0-1. Once within the nucleus, the RNA dependent polymerase (temp_vRNP) begins both transcription and replication trough mRNA and cRNA formation, respectively. cRNA is quickly degraded by host proteases unless stabilized by the polymerase subunit and NP [1].
- pro_vRNP_NS_M1_nuc [cytosol]: symbol S_68; initial 0; levels 0-1. Progeny vRNP is formed in the nucleus. The progeny vRNP consists of NP, PB1, PB2, PA, and vRNA. The vRNP then leaves the nucleus [1].
- mRNA_HA_cyto [cytosol]: symbol S_69; initial 0; levels 0-1. HA mRNA localized in cytoplasm. Export of viral mRNA is thought to be mediated by hnRNP proteins that function as nuclear export signals NES. hnRNP NESs can be overridden by nuclear retention signals NRSs. Nuclear export of cellular mRNA but not viral mRNA is selectively inhibited thought the NS1 protein; not much is known about the mechanism of nuclear export of viral mRNA and hence not emphasized in the model [1].
- pro_vRNP_NP_M1_cyto [cytosol]: symbol S_70; initial 0; levels 0-1. Progeny vRNP are exported into the cytoplasm after being formed in the nucleus [1], [4]. This is mediated by NS2 and an NS2 cellular factor regulated by ERK [2].[3].
- vRNA_NS [cytosol]: symbol S_71; initial 0; levels 0-1. Influenza is a negative sense RNA virus and thus requires an intermediate positive sense complementary RNA strand (cRNA) before replicating its genome [1],
- IVA_HA1_HA2 [cytosol]: symbol S_72; initial 0; levels 0-1. Hemagglutinin (HA) is in despicable for the influenza life cycle as it mediates both receptor binding and membrane fusion [3,5]. Mature HA exists as a single-chain precursor HA0 [3,5]. Precursor HA0 which is not able to mediate membrane fusion must be cleaved into HA1 (receptor binding) and HA2 (membrane fusion) by host protease [1,2].
- vRNA_PA_M1 [cytosol]: symbol S_74; initial 0; levels 0-1. M1 appears to play a role in the binding of progeny vRNA with NP in the nucleus to form nucleocapsids. Both M1
- pro_vRNP_M_M1_nuc [cytosol]: symbol S_75; initial 0; levels 0-1. Progeny vRNP is formed in the nucleus. The progeny vRNP consists of NP, PB1, PB2, PA, and vRNA. The vRNP then leaves the nucleus [1].
- pro_vRNP_PB2_M1_nuc [cytosol]: symbol S_76; initial 0; levels 0-1. Progeny vRNP is formed in the nucleus. The progeny vRNP consists of NP, PB1, PB2, PA, and vRNA. The vRNP then leaves the nucleus [1].
- par_vRNP_NA_cyto [cytosol]: symbol S_77; initial 0; levels 0-1. After endocytosis, viral ribonucleoprotein (vRNP) for each gene segment is released into the cytoplasm [1]. This vRNP is from the parental (incoming) influenza A virus. The influenza A genome consists of eight distinct RNA gene segments [2]. The three largest gene segments code for a heterotrimeric polymerase complex of basic (PB1 and PB2) and acidic (PA) subunits. Fourth, fifth, and sixth gene segments code for HA, NP, and NA, respectively. The s
- PB1_cyto [cytosol]: symbol S_78; initial 0; levels 0-1. Newly synthesized hemagglutinin in the cellular cytoplasm.
- mRNA_PA_nuc [cytosol]: symbol S_79; initial 0; levels 0-1. Once within the nucleus, the RNA dependent polymerase begins both transcription and replication trough mRNA and cRNA formation, respectively. For further information see [1]. Viral mRNA is capped and polyadenylated (contains methylated 5’ guanosine residue and polyadenylic acid at 3’ end, respectively).
- mRNA_M2_nuc [cytosol]: symbol S_80; initial 0; levels 0-1. Once within the nucleus, the RNA dependent polymerase begins both transcription and replication trough mRNA and cRNA formation, respectively. For further information see [1]. Viral mRNA is capped and polyadenylated (contains methylated 5’ guanosine residue and polyadenylic acid at 3’ end, respectively).
- cRNA_NP [cytosol]: symbol S_81; initial 0; levels 0-1. Once within the nucleus, the RNA dependent polymerase (temp_vRNP) begins both transcription and replication trough mRNA and cRNA formation, respectively. cRNA is quickly degraded by host proteases unless stabilized by the polymerase subunit and NP [1].
- cRNP_NS [cytosol]: symbol S_82; initial 0; levels 0-1. cRNP is the ribonucleoprotein encapsulating the complementary viral RNA. The ribonucleoprotein consists of the heterotrimeric polymerase subunit consisting of PB1, PB2, and PA. Stabilization of replication is stabilized by an intermediate cRNP [1]. The negative sense vRNA is copied to positive sense c
- pro_vRNP_PB2_M1_cyto [cytosol]: symbol S_83; initial 0; levels 0-1. Progeny vRNP are exported into the cytoplasm after being formed in the nucleus [1], [4]. This is mediated by NS2 and an NS2 cellular factor regulated by ERK [2].[3].
- cRNA_HA [cytosol]: symbol S_84; initial 0; levels 0-1. Once within the nucleus, the RNA dependent polymerase (temp_vRNP) begins both transcription and replication trough mRNA and cRNA formation, respectively. cRNA is quickly degraded by host proteases unless stabilized by the polymerase subunit and NP [1].
- Raf [cytosol]: symbol S_85; initial 0; levels 0-1. Zinc fingers and homeoboxes 2 [Homosapiens (human)] Uniprot ID: P04049
- mRNA_NS2_cyto [cytosol]: symbol S_86; initial 0; levels 0-1. HA mRNA localized in cytoplasm. Export of viral mRNA is thought to be mediated by hnRNP proteins that function as nuclear export signals NES. hnRNP NESs can be overridden by nuclear retention signals NRSs. Nuclear export of cellular mRNA but not viral mRNA is selectively inhibited thought the NS1 protein; not much is known about the mechanism of nuclear export of viral mRNA and hence not emphasized in the model [1].
- PIP2 [cytosol]: symbol S_87; initial 0; levels 0-1
- mRNA_PA_cyto [cytosol]: symbol S_88; initial 0; levels 0-1. HA mRNA localized in cytoplasm. Export of viral mRNA is thought to be mediated by hnRNP proteins that function as nuclear export signals NES. hnRNP NESs can be overridden by nuclear retention signals NRSs. Nuclear export of cellular mRNA but not viral mRNA is selectively inhibited thought the NS1 protein; not much is known about the mechanism of nuclear export of viral mRNA and hence not emphasized in the model [1].
- temp_vRNP_PB1_nuc [cytosol]: symbol S_89; initial 0; levels 0-1. Template vRNP is responsible for transcription/replication. Incoming (as well as newly synthesized) vRNPs can serve as the template vRNP. Transcription and replication of RNA take place in the nucleus [4] at fixed sites [3]. Both transcription and replication is driven by the heterotrimeric RNA-dependent RNA polymerase complex of proteins PA, PB1, and PB2 [5]. Absence of any subunit were completely negative for mRNA or cRNA accumulation indicating a requirement of all three subunits for
- RTK [cytosol]: symbol S_90; initial 0; levels 0-1. Receptor tyrosine kinases (RTKs) are cell surface receptors involved in diverse signal transduction mechanisms. These receptors are coupled to signal transduction networks that regulate many biological responses. Reviewed in [1].
- cRNP_PB2 [cytosol]: symbol S_91; initial 0; levels 0-1. cRNP is the ribonucleoprotein encapsulating the complementary viral RNA. The ribonucleoprotein consists of the heterotrimeric polymerase subunit consisting of PB1, PB2, and PA. Stabilization of replication is stabilized by an intermediate cRNP [1]. The negative sense vRNA is copied to positive sense cRNA that serves as a tem
- NP_nuc [cytosol]: symbol S_92; initial 0; levels 0-1. NP is required to form RNP within the nucleus as well as stabilize cRNA [1].
- pro_vRNP_NA_M1_nuc [cytosol]: symbol S_93; initial 0; levels 0-1. Progeny vRNP is formed in the nucleus. The progeny vRNP consists of NP, PB1, PB2, PA, and vRNA. The vRNP then leaves the nucleus [1].
- PB2_cyto [cytosol]: symbol S_94; initial 0; levels 0-1. mRNA is translated in the cytoplasm by host ribosomes.
- PB2_nuc [cytosol]: symbol S_95; initial 0; levels 0-1. PB2 forms one of the subunits of the heterotrimeric polymerase. PB2 is responsible for RNA transcription and posses cap binding [1]. N-terminal of PB2 plays a role in viral RNA replication as well [2],
- cRNA_NS [cytosol]: symbol S_96; initial 0; levels 0-1. Once within the nucleus, the RNA dependent polymerase (temp_vRNP) begins both transcription and replication trough mRNA and cRNA formation, respectively. cRNA is quickly degraded by host proteases unless stabilized by the polymerase subunit and NP [1].
- vRNA_NA [cytosol]: symbol S_97; initial 0; levels 0-1. Influenza is a negative sense RNA virus and thus requires an intermediate positive sense complementary RNA strand (cRNA) before replicating its genome [1],
- temp_vRNP_PA_nuc [cytosol]: symbol S_98; initial 0; levels 0-1. Template vRNP is responsible for transcription/replication. Incoming (as well as newly synthesized) vRNPs can serve as the template vRNP. Transcription and replication of RNA take place in the nucleus [4] at fixed sites [3]. Both transcription and replication is driven by the heterotrimeric RNA-dependent RNA polymerase complex of proteins PA, PB1, and PB2 [5]. Absence of any subunit were completely negative for mRNA or cRNA accumulation indicating a requirement of all three subunits for
- cRNA_M [cytosol]: symbol S_99; initial 0; levels 0-1. Once within the nucleus, the RNA dependent polymerase (temp_vRNP) begins both transcription and replication trough mRNA and cRNA formation, respectively. cRNA is quickly degraded by host proteases unless stabilized by the polymerase subunit and NP [1].
- vRNA_NP_M1 [cytosol]: symbol S_100; initial 0; levels 0-1. M1 appears to play a role in the binding of progeny vRNA with NP in the nucleus to form nucleocapsids. Both M1
- Infected [cytosol]: symbol S_101; initial 0; levels 0-1. Node representing late phase of viral life cycle.
- mRNA_M1_cyto [cytosol]: symbol S_102; initial 0; levels 0-1. HA mRNA localized in cytoplasm. Export of viral mRNA is thought to be mediated by hnRNP proteins that function as nuclear export signals NES. hnRNP NESs can be overridden by nuclear retention signals NRSs. Nuclear export of cellular mRNA but not viral mRNA is selectively inhibited thought the NS1 protein; not much is known about the mechanism of nuclear export of viral mRNA and hence not emphasized in the model [1].
- vRNA_NS_M1 [cytosol]: symbol S_103; initial 0; levels 0-1. M1 appears to play a role in the binding of progeny vRNA with NP in the nucleus to form nucleocapsids. Both M1
- Progeny_Virion [cytosol]: symbol S_104; initial 0; levels 0-1. Of the 11 proteins encoded by influenza’s 8 gene segments, 8 are assembled into progeny virions (Lamb & Krug, 2001). The viral envelope
- pro_vRNP_HA_M1_nuc [cytosol]: symbol S_105; initial 0; levels 0-1. Progeny vRNP is formed in the nucleus. The progeny vRNP consists of NP, PB1, PB2, PA, and vRNA. The vRNP then leaves the nucleus [1].
- par_vRNP_HA_cyto [cytosol]: symbol S_106; initial 0; levels 0-1. After endocytosis, viral ribonucleoprotein (vRNP) for each gene segment is released into the cytoplasm [1]. This vRNP is from the parental (incoming) influenza A virus. The influenza A genome consists of eight distinct RNA gene segments [2]. The three largest gene segments code for a heterotrimeric polymerase complex of basic (PB1 and PB2) and acidic (PA) subunits. Fourth, fifth, and sixth gene segments code for HA, NP, and NA, respectively. The seventh segment codes for the collinear transcript M1 mRNA and M2 from spliced mRNA. The eight segments codes for NS1 an
- vRNA_PB1_M1 [cytosol]: symbol S_107; initial 0; levels 0-1. M1 appears to play a role in the binding of progeny vRNA with NP in the nucleus to form nucleocapsids. Both M1
- mRNA_NA_nuc [cytosol]: symbol S_108; initial 0; levels 0-1. Once within the nucleus, the RNA dependent polymerase begins both transcription and replication trough mRNA and cRNA formation, respectively. For further information see [1]. Viral mRNA is capped and polyadenylated (contains methylated 5’ guanosine residue and polyadenylic acid at 3’ end, respectively).
- temp_vRNP_NP_nuc [cytosol]: symbol S_109; initial 0; levels 0-1. Template vRNP is responsible for transcription/replication. Incoming (as well as newly synthesized) vRNPs can serve as the template vRNP. Transcription and replication of RNA take place in the nucleus [4] at fixed sites [3]. Both transcription and replication is driven by the heterotrimeric RNA-dependent RNA polymerase complex of proteins PA, PB1, and PB2 [5]. Absence of any subunit were completely negative for mRNA or cRNA accumulation indicating a requirement of all three subunits for
- ERK [cytosol]: symbol S_110; initial 0; levels 0-1. mitogen-activated protein kinase Mitogen-activated protein kinase 1 UniProt ID: P28482
- pro_vRNP_PB1_M1_cyto [cytosol]: symbol S_111; initial 0; levels 0-1. Progeny vRNP are exported into the cytoplasm after being formed in the nucleus [1], [4]. This is mediated by NS2 and an NS2 cellular factor regulated by ERK [2].[3].
- par_vRNP_NP_cyto [cytosol]: symbol S_112; initial 0; levels 0-1. After endocytosis, viral ribonucleoprotein (vRNP) for each gene segment is released into the cytoplasm [1]. This vRNP is from the parental (incoming) influenza A virus. The influenza A genome consists of eight distinct RNA gene segments [2]. The three largest gene segments code for a heterotrimeric polymerase complex of basic (PB1 and PB2) and acidic (PA) subunits. Fourth, fifth, and sixth gene segments code for HA, NP, and NA, respectively.
- NA_cyto [cytosol]: symbol S_113; initial 0; levels 0-1. Newly synthesized hemagglutinin in the cellular cytoplasm.
- pro_vRNP_NA_M1_cyto [cytosol]: symbol S_114; initial 0; levels 0-1. Progeny vRNP are exported into the cytoplasm after being formed in the nucleus [1], [4]. This is mediated by NS2 and an NS2 cellular factor regulated by ERK [2].[3].
- IVA_LE [cytosol]: symbol S_115; initial 0; levels 0-1.
- cRNP_NA [cytosol]: symbol S_116; initial 0; levels 0-1. cRNP is the ribonucleoprotein encapsulating the complementary viral RNA. The ribonucleoprotein consists of the heterotrimeric polymerase subunit consisting of PB1, PB2, and PA. Stabilization of replication is stabilized by an intermediate cRNP [1]. The negative sense vRNA is copied to positive sense c
- cRNP_PB1 [cytosol]: symbol S_118; initial 0; levels 0-1. cRNP is the ribonucleoprotein encapsulating the complementary viral RNA. The ribonucleoprotein consists of the heterotrimeric polymerase subunit consisting of PB1, PB2, and PA. Stabilization of replication is stabilized by an intermediate cRNP [1]. The negative sense vRNA is copied to positive sense c
- M1_cyto [cytosol]: symbol S_119; initial 0; levels 0-1. Newly synthesized matrix protein 1 in the cellular cytoplasm.